Solute carrier family 12 member 1 (gene SLC12A1, UniProt Q13621, HMDBP03028, locus 15q15-q21.1); also called Bumetanide-sensitive sodium-(potassium)-chloride cotransporter 2, Kidney-specific Na-K-Cl symporter

Organism: Homo sapiens
Type: transporter
Location: Membrane; Multi-pass membrane protein
General function: Involved in transport
Specific function: Electrically silent transporter system. Mediates sodium and chloride reabsorption. Plays a vital role in the regulation of ionic balance and cell volume
Domains: AA_permease (PF00324), AA_permease_N (PF08403)

Associated metabolites
Chloride ion; Sodium; Furosemide (PMID 10653443, 1092541, 17460608, 11752352); Torasemide (PMID 11752352, 17460608, 10406837); Methyclothiazide (PMID 17139284, 17016423, 11752352); Chlorthalidone (PMID 17139284, 17016423, 11752352); Chlormerodrin (PMID 17139284, 17016423, 5455277, 8391582); Hydroflumethiazide (PMID 17139284, 17016423, 11752352); Bumetanide (PMID 10561751, 9587066, 9690036, 11752352, 19141616); Ethacrynic acid (PMID 15389563, 11752352); Trichlormethiazide (PMID 17414671, 14610216, 20187262, 11752352); Quinethazone (PMID 20528637, 19474192, 12538756, 19636250)

Pathways
Amiloride Action Pathway (SMP00133); Bendroflumethiazide Action Pathway (SMP00090); Blue diaper syndrome (SMP00583); Bumetanide Action Pathway (SMP00088); Chlorothiazide Action Pathway (SMP00078); Chlorthalidone Action Pathway (SMP00122); Cyclothiazide Action Pathway (SMP00103); Cystinuria (SMP00723); Eplerenone Action Pathway (SMP00135); Ethacrynic Acid Action Pathway (SMP00097); Furosemide Action Pathway (SMP00115); Glucose Transporter Defect (SGLT2) (SMP00184); Hartnup Disorder (SMP00189); Hydrochlorothiazide Action Pathway (SMP00100); Hydroflumethiazide Action Pathway (SMP00108); Iminoglycinuria (SMP00193); Indapamide Action Pathway (SMP00110); Kidney Function (SMP00483); Lysinuric Protein Intolerance (SMP00197); Lysinuric protein intolerance (LPI) (SMP00585); Methyclothiazide Action Pathway (SMP00081); Metolazone Action Pathway (SMP00105); Polythiazide Action Pathway (SMP00080); Quinethazone Action Pathway (SMP00091); Spironolactone Action Pathway (SMP00134); Torsemide Action Pathway (SMP00118); Triamterene Action Pathway (SMP00132); Trichlormethiazide Action Pathway (SMP00121)

Gene Ontology
Component: integral to membrane; intrinsic to membrane; membrane part; membrane; cell part
Function: anion:cation symporter activity; anion transmembrane transporter activity; cation:chloride symporter activity; ion transmembrane transporter activity; substrate-specific transmembrane transporter activity; transmembrane transporter activity; transporter activity
Process: chloride transport; establishment of localization; sodium ion transport; monovalent inorganic cation transport; transmembrane transport; transport; inorganic anion transport; anion transport; cation transport; ion transport

References
PMID 16572171, PMID 8640224